Pathway figure: Molecular Mechanisms of Immunoinflammatory Infiltration and Ferroptosis in Arthritis Revealed by a Combination of Bioinformatics and Single-Cell Analysis
Paper: Molecular Mechanisms of Immunoinflammatory Infiltration and Ferroptosis in Arthritis Revealed by a Combination of Bioinformatics and Single-Cell Analysis. Chao Song, et al. J Inflamm Res. 2025;18(NA). PMC11846620, F6
Possible Homo sapiens genes, matched automatically to the figure's text: GSS, SLC3A2, SLC7A11, GPX4, ACSL4, LPCAT3, TF, STEAP3, CP, PCBP2, FTMT, F2, PCBP1, ATG5, ATG7, NCOA4

Caption: Ferroptosis signaling pathway map and joint target protein labeling
